# ATP phosphoribosyltransferase (hisG, PA4449); also called ATP-PRT, ATP-PRTase

Organism: Pseudomonas aeruginosa PAO1
Location: Cytoplasm
General function: Involved in ATP phosphoribosyltransferase activity
Specific function: Catalyzes the condensation of ATP and 5-phosphoribose 1- diphosphate to form N'-(5'-phosphoribosyl)-ATP (PR-ATP). Has a crucial role in the pathway because the rate of histidine biosynthesis seems to be controlled primarily by regulation of hisG enzymatic activity

## Metabolites
Adenosine triphosphate; Hydrogen ion; Phosphoribosyl pyrophosphate; Phosphoribosyl-ATP; Pyrophosphate

## Gene Ontology
Component: cell part; cytoplasm; intracellular part
Function: ATP phosphoribosyltransferase activity; binding; catalytic activity; cation binding; ion binding; magnesium ion binding; metal ion binding; transferase activity; transferase activity, transferring glycosyl groups; transferase activity, transferring pentosyl groups
Process: cellular amino acid and derivative metabolic process; cellular amino acid metabolic process; cellular metabolic process; histidine biosynthetic process; histidine family amino acid metabolic process; histidine metabolic process; metabolic process